# Foxl1 (forkhead box L1)

Organism: Mus musculus
Source: TRRUST v2
Content: regulatory links found by sentence-based text mining and checked by hand

Activated targets (3):
- Ccnd1 (cyclin D1): PMID 19841618
- Wnt3a (WNT family member 3A): PMID 19841618
- Wnt7b (WNT family member 7B): PMID 19841618
